Cdv3 (MGI:MGI:2448759)
GO-CAM causal activity model. Organism: Mus musculus.

Annotated activities:
- Cdv3 has no recorded biological process [no data found: GO_REF:0000015]
- Cdv3 has no recorded molecular function [no data found: GO_REF:0000015]
Other statements:
- Cdv3 (located in cytoplasm) [direct assay: PMID 12606058]
- Cdv3 (located in not nucleus) [direct assay: PMID 12606058]